#  PaaF-PaaG hydratase-isomerase complex

Organism: Escherichia coli K-12

## Subunits
Probable enoyl-CoA hydratase paaG (paaG, UniProt P77467), 6 copies, EC 5.3.3.18. Involved in catalytic activity. Could possibly oxidize fatty acids using specific components.
2,3-dehydroadipyl-CoA hydratase (paaF, UniProt P76082), 6 copies, EC 4.2.1.17. Catalyzes the reversible conversion of enzymatically produced 2,3-dehydroadipyl-CoA into 3-hydroxyadipyl-CoA.

## Reactions catalysed
2,3-didehydroadipyl-CoA + Water => 3-Hydroxyadipyl-CoA